SynGO synapse annotation of Hap1
GO-CAM causal activity model. Organism: Rattus norvegicus.
Rationale: Authors used pre-embedding immunogold EM to study the cellular and subcellular localization of HAP1 in rat brain. They used a polyclonal antibody generated against the amino acids 287-452 from rat HAP1. Electron micrographs show immunogold particles distributed among, and often on the cytoplasmic surface of synaptic vesicles in axon terminals as well as in postsynaptic dendritic spines.. Experimental description: From M&M: Rabbit polyclonal antibodies specific for HAP1 were raised against a recombinant protein derived from a segment of the rat HAP1 (amino acids 287-452) fused to glutathione-S-transferase (GST) and affinity purified, as described previously (Li et al., 1995). Adult male Sprague Dawley rats (n=6) were used for light microscopic immunocytochemistry. Five additional rats were used for both immunoperoxidase and pre- embedding immunogold electron microscopy experiments.
Gene products: Hap1

Annotated activities:
1. activity of Hap1 [electron microscopy, immunodetection assay: PMID 9742138]
   occurs in: postsynaptic cytosol (part of brain) [PMID 9742138]